Pathway figure: An Efficient System for Heterologous Expression of Secondary Metabolite Genes in Aspergillus nidulans
Paper: An Efficient System for Heterologous Expression of Secondary Metabolite Genes in Aspergillus nidulans. Yi-Ming Chiang, et al. J Am Chem Soc. ;135(20):7720-7731. PMC3697937, F8

Caption: a. A revised biosynthetic pathway of asperfuranone from reconstitution studies. b. Proposed biotransformation from intermediate A to 16 and 17.
